Pathway figure: Mapping photoautotrophic metabolism with isotopically nonstationary 13C flux analysis
Paper: PMC3210925
Candidate Homo sapiens genes, from OCR of the figure and alias matching: PGP, HPR, AGT
